gnb1a (ZFIN:ZDB-GENE-030131-823)
Organism: Danio rerio
Type: Gene Ontology causal activity model

Annotated activities:
- gnb1a acts causally upstream of or within posterior lateral line neuromast primordium migration [PMID 24201188]
- gnb1a acts causally upstream of or within positive regulation of neutrophil migration [PMID 28554852]